Reaction: H2O + Succinyl-Ala-Ala-Val-Ala-p-nitroanilide <-> 4-Nitroaniline + Succinyl-Ala-Ala-Val-Ala (SABIO-RK)

Bacillus subtilis: subtilisin (EC 3.4.21.62), aprE (P04189). Source: Random mutagenesis into the conserved Gly154 of subtilisin E: isolation and characterization of the revertant enzymes (PMID 9930669).
  - Succinyl-Ala-Ala-Val-Ala-p-nitroanilide + H2O => 4-Nitroaniline + Succinyl-Ala-Ala-Val-Ala; recombinant; pH 8.5, 37 °C; kcat 1.2 ± 0.019 s^-1, kcat/Km(Succinyl-Ala-Ala-Val-Ala-p-nitroanilide) 4400 ± 180 M^-1 s^-1, Km(Succinyl-Ala-Ala-Val-Ala-p-nitroanilide) 0.00029 ± 1.1e-05 M
  - Succinyl-Ala-Ala-Val-Ala-p-nitroanilide + H2O => Succinyl-Ala-Ala-Val-Ala + 4-Nitroaniline
  - H2O + Succinyl-Ala-Ala-Val-Ala-p-nitroanilide => Succinyl-Ala-Ala-Val-Ala + 4-Nitroaniline